Reaction: 2-Aminobenzoyl-AIKGG-3-nitrotyrosine + H2O <-> 2-Aminobenzoyl-AIK + GG-3-nitrotyrosine (SABIO-RK)

Streptococcus pyogenes: streptopain (EC 3.4.22.10), speB (P0C0J0). Source: Substrate specificity of the streptococcal cysteine protease (PMID 11553627).
  - 2-Aminobenzoyl-AIKGG-3-nitrotyrosine + H2O => 2-Aminobenzoyl-AIK + GG-3-nitrotyrosine
  values for wildtype, pH 7.0: kcat/Km(2-Aminobenzoyl-AIKGG-3-nitrotyrosine) 2.1e+05 M^-1 s^-1